Isopentenyl-ATP (cpd15130) in ModelSEED biochemistry

formula C15H21N5O13P3, charge -3, mass 572.0; SMILES CC(C)=CCNc1ncnc2c1ncn2[C@@H]1O[C@H](COP(=O)([O-])OP(=O)([O-])OP(=O)([O-])O)[C@@H](O)[C@H]1O; InChIKey OPLVZTYVQUWKHB-SDBHATRESA-K

Synonyms: Isopentenyladenosine-5'-triphosphate; N(6)-(dimethylallyl)adenosine 5'-triphosphate; N(6)-isopentenyladenosine 5'-triphosphate(4-); N-(3-methylbut-2-en-1-yl)-5'-O-({[(phosphonatooxy)phosphinato]oxy}phosphinato)adenosine; N6-(Dimethylallyl)adenosine 5'-triphosphate; N6-(delta2-isopentenyl)-adenosine 5'-triphosphate; iPRTP; iPTP

KEGG C16424; MetaCyc CPD-4201; ChEBI 73532

Formed in:
- ATP + H+ + DMAPP => PPi + Isopentenyl-ATP (rxn07841, EC 2.5.1.-, 2.5.1.112)
Consumed in:
- H2O + Isopentenyl-ATP => Phosphate + H+ + Isopentenyl-ADP (rxn07850)
- H2O + NADPH + Isopentenyl-ATP => NADP + 3 H+ + trans-Zeatin riboside triphosphate (rxn11509)
- O2 + Reduced flavoprotein + Isopentenyl-ATP <=> H2O + Oxidized flavoprotein + trans-Zeatin riboside triphosphate (rxn15712)
- NADPH + Isopentenyl-ATP => NADP + trans-Zeatin riboside triphosphate (rxn30828)
- Isopentenyl-ATP => Phosphate + Isopentenyl-ADP (rxn30831)
- O2 + Isopentenyl-ATP + Reduced flavin <=> H2O + H+ + Flavin + trans-Zeatin riboside triphosphate (rxn42403)
- NADPH + O2 + H+ + Isopentenyl-ATP => H2O + NADP + trans-Zeatin riboside triphosphate (rxn52516)